One subsystem of OptFlux repository model iBif452, a genome-scale metabolic model of an organism that the file does not name: 1 reaction and 1 gene.

- D-Glyceraldehyde_C3H6O3 [extraorganism] ⇌ D-Glyceraldehyde_C3H6O3 [cytosol]. Glyceraldehyde facilitated diffusion (periplasm), encoded by BIFADO_01726.

Subsystem: Transport, Inner Membrane